Neuromast hair cell development enabled by slc4a2b Drer
Organism: Danio rerio
Type: Gene Ontology causal activity model

Activities:
1. activity of slc4a2b [PMID 33044947]
   is causally upstream of or within neuromast hair cell development [PMID 33044947]

Gene products: slc4a2b